a holo acp domain within [CurH pks] (cpd48690) in ModelSEED biochemistry

formula C14H26N3O8PR2S, charge 0; SMILES *[NH2+][C@@H](COP(=O)([O-])OCC(C)(C)[C@@H](O)C(=O)NCCC(=O)NCCS)C(*)=O

MetaCyc CurH-ACP-Domain

Formed in:
- NADPH + 2 H+ + Malonyl-CoA + curacin intermediate-[CurH pks] + a holo acp domain within [CurI pks] <=> NADP + CoA + CO2 + curacin intermediate-[CurI pks] + a holo acp domain within [CurH pks] (rxn57809)
Consumed in:
- 2 NADPH + 3 H+ + Malonyl-CoA + curacin intermediate-[CurG pks] + a holo acp domain within [CurH pks] <=> 2 H2O + 2 NADP + CoA + CO2 + curacin intermediate-[CurH pks] + a holo acp domain within [CurG pks] (rxn57529)